Organism: Caulobacter vibrioides (strain ATCC 19089 / CIP 103742 / CB 15) (Caulobacter crescentus)

Member: 7-cyano-7-deazaguanine synthase, gene queC (CC_3160), UniProt Q9A3P2, EC 6.3.4.20
  7-carboxy-7-carbaguanine + NH4(+) + 2 ATP => 7-cyano-7-carbaguanine + 2 AMP + 2 diphosphate + 2 H(+) [RHEA:27982]
  7-carboxy-7-carbaguanine + ATP + H(+) => 7-carboxyadenylyl-7-carbaguanine + diphosphate [RHEA:85175]
  7-carboxyadenylyl-7-carbaguanine + NH4(+) => 7-amido-7-carbaguanine + AMP + 2 H(+) [RHEA:85179]
  7-amido-7-carbaguanine + ATP => 7-iminomethyladenylyl-7-carbaguanine + diphosphate [RHEA:85183]
  7-iminomethyladenylyl-7-carbaguanine => 7-cyano-7-carbaguanine + AMP + H(+) [RHEA:85187]
  Cofactors: Zn(2+)
  Evidence for the pathway: by sequence model
Member: 7-carboxy-7-deazaguanine synthase, gene queE (CC_3159), UniProt Q9A3P3, EC 4.3.99.3
  6-carboxy-5,6,7,8-tetrahydropterin + H(+) = 7-carboxy-7-carbaguanine + NH4(+) [RHEA:27974]
  Cofactors: [4Fe-4S] cluster, S-adenosyl-L-methionine, Mg(2+)
  Function: Catalyzes the complex heterocyclic radical-mediated conversion of 6-carboxy-5,6,7,8-tetrahydropterin (CPH4) to 7-carboxy-7-deazaguanine (CDG), a step common to the biosynthetic pathways of all 7-deazapurine-containing compounds.
  Evidence for the pathway: by sequence model

Pathway: 7-cyano-7-deazaguanine biosynthesis (purine metabolism) in Caulobacter vibrioides (strain ATCC 19089 / CIP 103742 / CB 15) (Caulobacter crescentus).
